Organism: Mus musculus
Source: PhosphoSitePlus regulatory sites

Modified sites with a known effect (4):
- S162 phosphorylation: EILRSGKsPDLVSFV | domain Neuro_bHLH | process: transcription, induced | PMID 12810726
- S259 phosphorylation: ALEPFFEsPLTDCTS | domain Neuro_bHLH | process: transcription, induced | PMID 12810726
- S266 phosphorylation: SPLTDCTsPSFDGPL | domain Neuro_bHLH | process: transcription, induced | PMID 12810726
- S274 phosphorylation: PSFDGPLsPPLSING | domain Neuro_bHLH | function: molecular association, regulation | process: transcription, induced | protein binding: E2A iso2 (induced) | PMID 12810726

Protein: Neurod1 (neurogenic differentiation 1)
Protein type: DNA-binding; Transcription factor
UniProt: Q60867
